Type: phenotype
Organism: Homo sapiens

Targets:
[this phenotype] up-regulates the quantity of ACTA2. PMID 28232471
[this phenotype] up-regulates IL11. PMID 30996350
[this phenotype] up-regulates IL6. PMID 30996350
[this phenotype] up-regulates LIF. PMID 30996350
[this phenotype] up-regulates the quantity of TGFB1. PMID 38540204
[this phenotype] up-regulates the quantity of TGFB2. PMID 38540204

Regulator: Activated PSC
Identifier: SIGNOR-PH224